Pathway figure: Ras signalling pathways
Paper: The Ras-association domain family (RASSF) members and their role in human tumourigenesis. Louise van der Weyden, et al. Biochim Biophys Acta. 2007 Sep;1776(1):58-85. PMC2586335, F1
Candidate Homo sapiens genes, from OCR of the figure and alias matching: JUN, ELK1, CCND1, BAD

Caption: Ras signalling pathways. Ras transmits signals from receptor tyrosine kinases (RTK) to the nucleus and regulate a diverse array of biological functions. Ras functions as a molecular switch, being inactive when bound to GDP and active when bound to GTP. Activated Ras acts by regulating the cellular response through distinct Ras effectors proteins and their complex signal transduction cascades, such as mediated by the Raf serine/threonine kinases, the lipid kinase, phosphatidylinositol 3-kinase (PI3-K) and the Ras association domain family 1, RASSF1A. The best-characterised signal transduction pathway of Ras is by the Raf kinases. Activated Raf phosphorylates MAPK/ERK kinase (MEK) and the activated MEK phosphorylates the mitogen-activated protein kinase (MAPK), which becomes activated and translocates to the nucleus where it phosphorylates a set of transcription factors. For example, the activation of Elk-1 leads to the transcription of Fos, which together with the MAPK-activated Jun, forms the activation protein 1 (AP-1), which has been shown to induce cyclin D1 and therefore stimulate proliferation. Another cascade of Ras-activated signalling is by anti-apoptotic PI3-K, which can stimulate the activity of the protein kinase B, Akt. Akt subsequently phosphorylates BAD, a pro-apoptotic member of the Bcl-family, and thus inhibits apoptosis (inactivating BAD enables BCL to promote cell survival by blocking the release of mitochondrial cytochrome c and therefore inhibiting caspase activation). Additionally, Ras regulates a pro-apoptotic pathway by binding to the Ras effectors NORE1 and RASSF1A and RASSF1A can also block cell cycle progression.
